MNXR166561: glycerol-3-phosphate dehydrogenase

Reaction: a ubiquinone + sn-glycerol 3-phosphate = a ubiquinol + dihydroxyacetone phosphate
Not balanced or not checked.
EC numbers: 1.1.5.3 (glycerol-3-phosphate dehydrogenase)

The same reaction in each source database:
- Rhea 28755: a ubiquinone + sn-glycerol 3-phosphate = a ubiquinol + dihydroxyacetone phosphate
